Data on one enzyme class from the literature (BRENDA) (part 10 of 18)
Reaction: Cyclizes part of a (1->4)-alpha-D-glucan chain by formation of a (1->4)-alpha-D-glucosidic bond

Variants:
- 2fold enhancement and optimization of cyclodextrin production by the enzyme in a membrane process, development of a process for simultaneous production and isolation of beta-cyclodextrin in the presence of complexing agents, e.g. trichloroethylene or toluene, overview; Priestia megaterium [Zhekova 2009]
- construction of chimeric cyclodextrin glucanotransferases from Bacillus circulans A11 and Paenibacillus macerans IAM1243 and analysis of their product specificity; Paenibacillus macerans, Niallia circulans [Rimphanitchayakit 2005]
- engineering cyclodextrin glycosyltransferase into a starch hydrolase with a high exospecificity. the cyclodextrin product specificity can be changed into linear product specificity, by introducing a five-residue insertion mutation at the donor substrate binding subsites. The CGTase mutants remain clearly different from the maltogenic alpha-amylase, as they have much lower hydrolytic activities, they form linear products of variable sizes and they retain a low cyclodextrin forming activity, whereas maltogenic alpha-amylases produce primarily maltose. The five-residue insertion, concomitantly, strongly enhances the exo-specificity of CGTase; Thermoanaerobacterium thermosulfurigenes [Leemhuis 2003]
- engineering of yeast cells to display the enzyme on the cell surface with reduced cyclodextrin formation activity and enhanced hydrolysis activity towards starch, integration of deltaCGTase into the chromosome, overview, optimzation of starch hydrolysis by the recombinant enzyme for for enhancing of bread-baking process, overview; Saccharomyces cerevisiae [Shim 2007]
- enzyme production, method optimization by usage of fed-batch fermentation, CGTase activity and cell density are increased 360% and 510%, respectively, compared to those values achieved with batch fermentation, overview; Bacillus sp. (in: Bacteria) [Kuo 2009]
- error-prone PCR mutagenesis for searching the sequence space of CGTase for acarbose-insensitive variants, overview; Niallia circulans [Kelly 2008b]
- expression of cyclodextrin glycosyltransferase gene fused with thioredoxin, hexa-histidine and S-protein at the N-terminus and a proline-rich peptide at the C-terminus, in Escherichia coli. The maximum specific activity for enzyme is 2.7fold higher than that of the non-fusion form, leading to a specific activity of 2268 units/mg protein at a 61% yield. The fusion enzyme is superior than its wild-type counterpart in terms of stability against high temperature and organic solvents. The fusion enzyme catalyzes the synthesis of cyclodextrins in 20% v/v dimethylformamide with a higher product yield of cyclodextrins CD7 and CD8 compared to that of the wild-type enzyme in the same buffer-solvent system; Paenibacillus sp. [Kaulpiboon 2010b]
- generation of a modified enzyme with increased alpha-cyclization specificity by mutations of Asp372 and Tyr89 at subsite -3 in the CGTase, obverview; Paenibacillus macerans [Li 2009a]
- immobilization of the heat stable enzyme using different supports and immobilization methods, encapsulation of the enzyme in a sol-gel matrix, effects on activity recovery, method optimizations, overview; Thermoanaerobacter sp. [Amud 2008]
- method development for production of alpha-, beta-, and gamma-cyclodextrins from soluble starch by Bacillus macerans Lys10-tagged cyclodextrin glycosyltransferase using a reactor with installed ultrafiltration membrane and immobilized enzyme in a repeated-batch process, overview; Paenibacillus macerans [Son 2008]
- molecular imprinting of the CGTase with cyclomaltododecaose, CD12, as the template molecule followed by cross-linking of the derivatized protein stabilizes the enzyme, overview; Paenibacillus sp. [Kaulpiboon 2010a]
- mutations in two residues, Ser-77 and Trp-239, on the outer region of the active site, lowers the hydrolytic activity up to 15fold with retention of cyclization activity; Thermoanaerobacterium thermosulfurigenes [Kelly 2008a]
- position 179 is involved in enzyme product specificity and must be occupied by Gly or by amino acid residues able to interact with the substrate through hydrogen bonds in a way that the cyclization process occurs efficiently; Niallia circulans [Costa 2012]
- replacement of B domain by corresponding domain from Thermococcus kodakarensis, Anaerobacter gottschalkii and Pyrococcus furiosus leads to complete loss of catalytic function. Replacement of B domain by corresponding domain from Bacillus stearothermophilus ET1 enzyme leads to a mutant protein with retained activity. The mutant has the wild-type temperature optimum of 60°C with increase in half-life to 57 min. Introduction of mutation F188Y to the mutant results in a half-life of 28 min at 60°C. Bith mutant strains display improved ability to form cyclodextrin and a faster turnover rate; Bacillus sp. (in: Bacteria) [Goh 2012b]
- A137V (the mutation produces a perturbation in the catalytic site of the enzyme which correlates with a 10fold reduction in its catalytic efficiency. Moreover, this mutant shows increased production of maltooligosaccharides with a high degree of polymerization, mostly maltopentaose to maltoheptaose); Paenibacillus barengoltzii [Castillo 2018]
- A144V (the mutant shows slightly reduced activity compared to the wild type enzyme); Paenibacillus barengoltzii [Castillo 2018]
- A156V (the mutant shows increased sophoricoside glycosylation activity compared to the wild type enzyme); Paenibacillus macerans [Han 2020]
- A156V/A166Y (the mutant shows increased sophoricoside glycosylation activity compared to the wild type enzyme); Paenibacillus macerans [Han 2020]
- A156V/L174P (the mutant shows increased sophoricoside glycosylation activity compared to the wild type enzyme); Paenibacillus macerans [Han 2020]
- A156V/L174P/A166Y (the mutant shows increased sophoricoside glycosylation activity compared to the wild type enzyme); Paenibacillus macerans [Han 2020]
- A166Y (the mutant shows increased sophoricoside glycosylation activity compared to the wild type enzyme); Paenibacillus macerans [Han 2020]
- A166Y/L174P (the mutant shows increased sophoricoside glycosylation activity compared to the wild type enzyme); Paenibacillus macerans [Han 2020]
- A223H (mutant snzyme shows slight decreases in gamma-cyclodextrin-forming activity at pH 10.0, but shows 2fold increases at pH 7.5. pH activity profiles of the mutant shows higher activity at neutral pHs (pH 6-9) than that of the wild type CGTase); Evansella clarkii [Nakagawa 2006]
- A223K (mutant enzyme shows slight decreases in gamma-cyclodextrin-forming activity at pH 10.0, but shows 3fold increases at pH 7.5. pH activity profiles of the mutant show higher activity at neutral pHs (pH 6-9) than that of the wild type CGTase); Evansella clarkii [Nakagawa 2006]
- A223R (mutant enzyme shows a 4fold increase in gamma-cycodextrin-forming activity at pH 7.5 and 1.5fold increase in activity at pH 10.0. Mutant enzyme shows higher activity in pH range pH 6-10.5); Evansella clarkii [Nakagawa 2006]
- A230V (the mutation confers increased resistance to inhibition by acarbose, the mutant shows highly increased IC50 compared to the wild-type enzyme); Niallia circulans [Kelly 2008b]
- A315D (the mutation significantly changes the contribution of Ca2+ to the enzyme's thermostability); Niallia circulans [Li 2013]
- A315D the mutation decreases starch conversion activity. The mutant exhibits the highest thermostability at 60-70°C for 30 min compared to the wild type enzyme Paenibacillus sp. xw-6-66 A315H the mutation increases starch conversion activity, particularly the beta-cyclodextrin-forming activity Paenibacillus sp. xw-6-66 A315R the mutation increases starch conversion activity, particularly the beta-cyclodextrin-forming activity Paenibacillus sp. xw-6-66 A315S the mutation increases starch conversion activity, particularly the beta-cyclodextrin-forming activity Paenibacillus sp. xw-6-66 H233D the mutation decreases starch conversion activity Paenibacillus sp. xw-6-66 S145D the mutation decreases starch conversion activity Paenibacillus sp. xw-6-66 S145G the mutation increases starch conversion activity, particularly the beta-cyclodextrin-forming activity Paenibacillus sp. xw-6-66 S145P the mutation increases starch conversion activity, particularly the beta-cyclodextrin-forming activity Paenibacillus sp. xw-6-66 Y100A the mutation decreases starch conversion activity Paenibacillus sp. xw-6-66 Y100D the mutation decreases starch conversion activity Paenibacillus sp. xw-6-66 Y100I the mutation increases starch conversion activity, particularly the beta-cyclodextrin-forming activity Paenibacillus sp. xw-6-66 Y100T the mutation increases starch conversion activity, particularly the beta-cyclodextrin-forming activity Paenibacillus sp. xw-6-66 Y167H the mutation increases starch conversion activity, particularly the beta-cyclodextrin-forming activity Paenibacillus sp. xw-6-66 Y195A the mutation strongly decreases starch conversion activity Paenibacillus sp. xw-6-66 Y195E the mutation decreases starch conversion activity Paenibacillus sp. xw-6-66 Y195T the mutation decreases starch conversion activity Paenibacillus sp. xw-6-66 Y195V the mutation decreases starch conversion activity Paenibacillus sp. xw-6-66 Y89S the mutation decreases starch conversion activity Paenibacillus sp. xw-6-66; Paenibacillus sp. [Li 2017b]
- D355R (the mutant shows 164% of wild type activity, and the mutation does not have significant negative effect on stability when compared to the wild type); Bacillus sp. N-227 [Wang 2017]
- D358R (the mutant forms mainly cyclodextrins with 8-12 glucose units during a reaction time of 24 h from soluble starch); Bacillus sp. G-825-6 [Sonnendecker 2019b]
- D372K (site-directed mutagenesis, the mutant shows a great shift in substrate specificity towards the production of alpha-cyclodextrin); Paenibacillus macerans [Li 2009a]
- D372K/Y89R (site-directed mutagenesis, the mutant enzyme shows a 1.5fold increase in the production of alpha-cyclodextrin, with a concomitant 43% decrease in the production of beta-cyclodextrin compared to the wild-type CGTase); Paenibacillus macerans [Li 2009a]
- D577A (the mutation increases the beta-cyclization activity of the enzyme (23% higher catalytic efficiency compared to the wild type)); Niallia circulans [Li 2016b]
- D577A (the mutation increases the beta-cyclization activity of the enzyme with 23% higher catalytic efficiency compared to the wild type. The mutation also increases the affinity for maltodextrin); Niallia circulans [Li 2016a]
- D577E (the mutant displays an 11.2% increase in the beta-cyclization activity compared to the wild type enzyme); Niallia circulans [Huang 2014]
- D577G (the mutation increases the beta-cyclization activity of the enzyme (43.9% higher catalytic efficiency compared to the wild type)); Niallia circulans [Li 2016b]
- D577G (the mutation increases the beta-cyclization activity of the enzyme with 43.9% higher catalytic efficiency compared to the wild type. The mutation also increases the affinity for maltodextrin); Niallia circulans [Li 2016a]
- D577H (the mutant displays a slight decrease in the beta-cyclization activity compared to the wild type enzyme); Niallia circulans [Huang 2014]
- D577I (the mutation decreases the beta-cyclization activity of the enzyme); Niallia circulans [Li 2016a]
- D577I (the mutation decreases the beta-cyclization activity of the enzyme (14.5% lower catalytic efficiency compared to the wild type)); Niallia circulans [Li 2016b]
- D577K (the mutant displays a 1.5% increase in the beta-cyclization activity compared to the wild type enzyme); Niallia circulans [Huang 2014]
- D577K (the mutation significantly changes the contribution of Ca2+ to the enzyme's thermostability); Niallia circulans [Li 2013]
- D577L (the mutation decreases the beta-cyclization activity of the enzyme); Niallia circulans [Li 2016a]
- D577L (the mutation decreases the beta-cyclization activity of the enzyme (8.8% lower catalytic efficiency compared to the wild type)); Niallia circulans [Li 2016b]
- D577R (the mutant displays a 30.7% increase in the beta-cyclization activity compared to the wild type enzyme); Niallia circulans [Huang 2014]
- D577R (the mutant exhibits beta-cyclization activity that is greater than that of the wild type by 3.3%); Niallia circulans [Huang 2016]
- D577V (the mutation decreases the beta-cyclization activity of the enzyme); Niallia circulans [Li 2016a]
- D577V (the mutation decreases the beta-cyclization activity of the enzyme (18.8% lower catalytic efficiency compared to the wild type)); Niallia circulans [Li 2016b]
- DELTA154160 (mutation increases cyclization activity around 1.5times without any significant reduction of coupling and hydrolyzing activities, conversion yield into cyclodextrins is 39% higher than that of wild-type enzyme without any recognizable change in cyclodextrin ratio. pH-Stability decreases drastically in acidic pH region. Decrease in thermal stability); Cytobacillus firmus [Lee 2003]
- F183L (strain 1011, decreases affinity of acarbose); Bacillus sp. (in: Bacteria) [Nakamura 1994]
- F191Y (Phe at position 191 replaced by Tyr); Geobacillus stearothermophilus [Fujiwara 1992a]
- F255I (cyclodextrins undetectable); Geobacillus stearothermophilus [Nakamura 1994]
- F259L (strain 1011, decreases affinity of acarbose); Bacillus sp. (in: Bacteria) [Nakamura 1994]
- F283L (starch degrading activity is similar to that of wild-type enzyme between the acidic and neutral pH ranges but decreases to 10% at pH 10.0. The pH-value of half-maximal activity at basic pH side is shifted to 8.6 from 10.0 of the wild-type. 23%-67% decrease in KM-value for 3-ketobutylidene-beta-2-chloro-4-nitrophenylmalto-pentaoside in the disproportionation reaction. The turnover-number for the disproportionating reaction at various pH conditions decreases to 1.6% to 4.4% compared with those of wild-type enzyme); Bacillus sp. (in: Bacteria) [Kanai 2004]
- F283L (strain 1011, decreases affinity of acarbose); Bacillus sp. (in: Bacteria) [Nakamura 1994]
- F283L (the mutation confers increased resistance to inhibition by acarbose, the mutant shows highly increased IC50 compared to the wild-type enzyme); Niallia circulans [Kelly 2008b]
- F283Y (mutation decreases the enzymatic activity in the basic pH range); Bacillus sp. (in: Bacteria) [Kanai 2004]
- H140Q (the mutation confers increased resistance to inhibition by acarbose, the mutant shows highly increased IC50 compared to the wild-type enzyme); Niallia circulans [Kelly 2008b]
- H233Y (the mutant primarily produces maltoheptaose using beta-cyclodextrin via a hydrolysis reaction. The mutant enzyme also shows hydrolyzing activity against gamma-cyclodextrin but is unable to catalyze the hydrolysis of alpha-cyclodextrin); Bacillus sp. (in: Bacteria) [Koo 2015]
- I631T (the specific activities of the mutant is slightly higher than that of the wild type enzyme. The mutation has negligible effects on either the temperature and pH optima of the enzyme or its temperature and pH stability); Geobacillus stearothermophilus [Tao 2020]
- I641T (the specific activities of the mutant is slightly higher than that of the wild type enzyme. The mutation has negligible effects on either the temperature and pH optima of the enzyme or its temperature and pH stability); Geobacillus stearothermophilus [Tao 2020]
- immobilization of the enzyme by three different techniques: on two types of polysulfone membranes; entrapped in agar-gel beads containing magnetite, and by nano-particles of silanized magnetite covalently bound on the cell surface. The enzyme immobilized on membrane shows highest enzyme activity and high stability, overview; Alkalihalobacillus pseudalcaliphilus [Atanasova 2009]
- K192R (increase in half-life at 60°C from 9.7 min for the wild-type enzyme to 11.6 min for the mutant enzyme); Niallia circulans [Leemhuis 2004]
- K232E (the mutation confers increased resistance to inhibition by acarbose, the mutant shows highly increased IC50 compared to the wild-type enzyme); Niallia circulans [Kelly 2008b]
- K427S/V615L (reduction of cyclodextrin-forming activity); Niallia circulans [Rimphanitchayakit 2005]
- K47F (improved synthesis of 2-O-D-glucopyranosyl-L-ascorbic acid with maltodextrin as glucosyl donor, 30% increase in yield. Mutation leads to relatively lower cyclization activities and higher disproportionation activities. The enhancement of maltodextrin specificity may be due to the short residue chain and the removal of hydrogen bonding interactions between the side chain of residue 47 and the sugar at -3 subsite); Paenibacillus macerans [Han 2013a]
- K47H (site-directed mutagenesis, the mutant shows a shift in product specificity, slight enhancement of beta-cyclodextrin production and slight reduction of alpha-cyclodextrin production compared to the wild-type enzyme, the mutant enzyme exhibits lower stability compared to the wild-type enzyme); Paenibacillus macerans [Li 2009c]
- K47L (improved synthesis of 2-O-D-glucopyranosyl-L-ascorbic acid with maltodextrin as glucosyl donor, highest titer of product among the mutants tested, 57% increase in yield. Mutation leads to relatively lower cyclization activities and higher disproportionation activities. The enhancement of maltodextrin specificity may be due to the short residue chain and the removal of hydrogen bonding interactions between the side chain of residue 47 and the sugar at -3 subsite); Paenibacillus macerans [Han 2013a]
- K47L (site-directed mutagenesis, the mutant shows a shift in product specificity, enhancement of beta-cyclodextrin production and reduction of alpha-cyclodextrin production compared to the wild-type enzyme, the mutant enzyme exhibits lower stability compared to the wild-type enzyme); Paenibacillus macerans [Li 2009c]
- K47R (site-directed mutagenesis, the mutant shows a shift in product specificity, slight enhancement of beta-cyclodextrin production and slight reduction of alpha-cyclodextrin production compared to the wild-type enzyme, the mutant enzyme exhibits lower stability compared to the wild-type enzyme); Paenibacillus macerans [Li 2009c]
- K47S (site-directed mutagenesis, the mutant shows a shift in product specificity, enhancement of beta-cyclodextrin production and reduction of alpha-cyclodextrin production compared to the wild-type enzyme, the mutant enzyme exhibits lower stability compared to the wild-type enzyme); Paenibacillus macerans [Li 2009c]
- K47T (site-directed mutagenesis, the mutant shows a shift in product specificity, enhancement of beta-cyclodextrin production and reduction of alpha-cyclodextrin production compared to the wild-type enzyme, the mutant enzyme exhibits lower stability compared to the wild-type enzyme); Paenibacillus macerans [Li 2009c]
- K47V (improved synthesis of 2-O-D-glucopyranosyl-L-ascorbic acid with maltodextrin as glucosyl donor, 48% increase in yield. Mutation leads to relatively lower cyclization activities and higher disproportionation activities. The enhancement of maltodextrin specificity may be due to the short residue chain and the removal of hydrogen bonding interactions between the side chain of residue 47 and the sugar at -3 subsite); Paenibacillus macerans [Han 2013a]
- K47W (improved synthesis of 2-O-D-glucopyranosyl-L-ascorbic acid with maltodextrin as glucosyl donor, 24% increase in yield. Mutation leads to relatively lower cyclization activities and higher disproportionation activities. The enhancement of maltodextrin specificity may be due to the short residue chain and the removal of hydrogen bonding interactions between the side chain of residue 47 and the sugar at -3 subsite); Paenibacillus macerans [Han 2013a]
- K647E (the specific activities of the mutant is slightly higher than that of the wild type enzyme. The mutation has negligible effects on either the temperature and pH optima of the enzyme or its temperature and pH stability); Geobacillus stearothermophilus [Tao 2020]
- L174P (the mutant shows increased sophoricoside glycosylation activity compared to the wild type enzyme); Paenibacillus macerans [Han 2020]
- L280A (the mutant displays an about 30% reduction in its catalytic efficiency as compared to the wild type enzyme); Paenibacillus barengoltzii [Castillo 2018]
- L600E (the mutant shows wild type cyclization activities. The mutation decreases the product inhibition exhibited by beta-cyclodextrin as compared to the wild type enzyme); Niallia circulans [Chen 2018]
- L600I (the mutant shows decreased cyclization activities compared to the wild type enzyme. The mutation decreases the product inhibition exhibited by beta-cyclodextrin as compared to the wild type enzyme); Niallia circulans [Chen 2018]
- L600R (the mutant shows increased cyclization activities compared to the wild type enzyme. The mutation decreases the product inhibition exhibited by beta-cyclodextrin as compared to the wild type enzyme); Niallia circulans [Chen 2018]
- L600Y (the mutant shows wild type cyclization activities. The mutation decreases the product inhibition exhibited by beta-cyclodextrin as compared to the wild type enzyme); Niallia circulans [Chen 2018]
- M329I (the mutant shows slightly reduced activity compared to the wild type enzyme); Paenibacillus barengoltzii [Castillo 2018]
- N132R (introduction of an ionic interaction at the first Ca2+ site, disruption of catalytic activity); Bacillus sp. (in: Bacteria) [Goh 2012a]
- N188D (increase in half-life at 60°C from 9.7 min for the wild-type enzyme to 35 min for the mutant enzyme); Niallia circulans [Leemhuis 2004]
- N188D/K192R (increase in half-life at 60°C from 9.7 min for the wild-type enzyme to 56 min for the mutant enzyme); Niallia circulans [Leemhuis 2004]
- N28R (introduction of an additional ionic interaction at the second Ca2+ site, mutant displays increased cyclization activity); Bacillus sp. (in: Bacteria) [Goh 2012a]
- P176G (compared to the wild type, the mutant shows 10.4% improvement in conversion from starch to cyclodextrins, whose beta-cyclodextrin yield increases by 6% and alpha-cyclodextrin yield decreases by 8%); Bacillus sp. Y112 [Li 2020]
- P176G (the substrate affinity of the mutant is increased by 13% compared to the wild type); Bacillus sp. Y112 [Li 2020]
- P176I (the mutant is increased by 9.4 % on cyclodextrin production, indicating replacement of hydrophobic amino acids significantly improve in cyclization activity); Bacillus sp. Y112 [Li 2020]
- P176K (the substrate affinity of the mutant is increased by 14% and the catalytic efficiency is increased by 14% compared to the wild type); Bacillus sp. Y112 [Li 2020]
- P176L (the mutant is increased by 7.9 % on cyclodextrin production, indicating replacement of hydrophobic amino acids significantly improve in cyclization activity); Bacillus sp. Y112 [Li 2020]
- Q179G (mutation to residue G which is conserved in all the corresponding enzymes except in that from Bacillus circulans Df 9R. Activity and kinetic parameters remain unchanged); Niallia circulans [Costa 2012]
- Q179L (mutation results in a different ratio of cyclodextrin products with a ratio for alpha- to beta- to gamma-cyclodextrin 1:1.7:0.7, a lower catalytic efficiency, and a decreased ability to convert starch into cyclodextrins); Niallia circulans [Costa 2012]
- Q265K (the mutant shows 15% cyclization (alpha-cyclodextrin-forming) and 236% hydrolysis (starch-degrading) activities compared to the wild type enzyme); Paenibacillus macerans [Han 2013b]
- Q265K (the mutant with enhanced maltodextrin specificity produces higher 2-O-D-glucopyranosyl-L-ascorbic acid yields than the wild type enzyme. Compared with the wild type enzyme, the mutant has lower cyclization activity and higher hydrolysis and disproportionation activity); Paenibacillus macerans [Han 2013b]
- Q265K/Y195S (the mutant shows no cyclization (alpha-cyclodextrin-forming) and 226% hydrolysis (starch-degrading) activities compared to the wild type enzyme); Paenibacillus macerans [Han 2013b]
- R146A/D147P (the double mutant exhibits a ratio of alpha-cyclodextrin to total cyclodextrin production of 75.1%, approximately one-fifth greater than that of the wild-type enzyme (63.2%), without loss of thermostability); Paenibacillus macerans [Wang 2016]
- R146P/D147A (the double mutant exhibits a ratio of alpha-cyclodextrin to total cyclodextrin production of 76.1%, approximately one-fifth greater than that of the wild-type enzyme (63.2%), without loss of thermostability); Paenibacillus macerans [Wang 2016]
- R254F (the mutant shows 196% of wild type activity, and the mutation does not have significant negative effect on stability when compared to the wild type); Bacillus sp. N-227 [Wang 2017]
- S182E (mutation adjacent to the first Ca2+ site and the active site cleft. Mutant shows enhanced thermostability, and decreased catalytic activity); Bacillus sp. (in: Bacteria) [Goh 2012a]
- S182G (mutation adjacent to the first Ca2+ site and the active site cleft. Increase in half-life at 60°C to 94 min); Bacillus sp. (in: Bacteria) [Goh 2012a]
- S77P (site-directed mutagenesis, mutant kinetics compared to the wild-type enzyme, molecular modelling of the location and effect of S77P mutation on the Tabium CGTase active-site conformation); Thermoanaerobacterium thermosulfurigenes [Kelly 2008a]
- synthesis (immobilization of enzyme on mesoporous silica microspheres produces high yields of immobilization, up to 83%, and activity recoveries, up to 73%. The soluble enzyme and its immobilized form show similar values for the optimal pH activity, while optimal reaction temperatures are 100°C and 80°C, respectively. The immobilized enzyme shows similar values for Km and thermal stabilities as the soluble form, while its Vmax is lower. The immobilized enzyme was tested in repeated batches in order to simulate recovery and reuse, keeping about 60% of the initial catalytic activity after 15 cycles); Thermoanaerobacter sp. [Matte 2012]
- T185S (increase in half-life at 60°C from 9.7 min for the wild-type enzyme to 14.8 min for the mutant enzyme); Niallia circulans [Leemhuis 2004]
- T186Y (decrease in half-life at 60°C from 9.7 min for the wild-type enzyme to 8 min for the mutant enzyme); Niallia circulans [Leemhuis 2004]
- W239L (site-directed mutagenesis, mutant kinetics compared to the wild-type enzyme, the mutation destroys a hydrogen-bonding interaction between the side chains of Asp209 and Trp239, compromising the stability of the mutant); Thermoanaerobacterium thermosulfurigenes [Kelly 2008a]
- W239R (site-directed mutagenesis, mutant kinetics compared to the wild-type enzyme, the mutation destroys a hydrogen-bonding interaction between the side chains of Asp209 and Trp239, compromising the stability of the mutant); Thermoanaerobacterium thermosulfurigenes [Kelly 2008a]
- Y127F (the mutant shows 210% of wild type activity, and the mutation does not have significant negative effect on stability when compared to the wild type); Bacillus sp. N-227 [Wang 2017]
- Y167H (the mutant shows enhanced alpha-cyclodextrin specificity); Paenibacillus macerans [Yue 2013]

Enzyme: EC 2.4.1.19: cyclomaltodextrin glucanotransferase.

References:
[Fujiwara 1992a] Fujiwara, S.; Kakihara, H.; Sakaguchi, K.; Imanaka, T. Analysis of mutations in cyclodextrin glucanotransferase from Bacillus stearothermophilus which affect cyclization characteristics and thermostability (1992), J. Bacteriol., 174, 7478-7481.
[Nakamura 1994] Nakamura, A.; Haga, K.; Yamane, K. Four aromatic residues in the active center of cyclodextrin glucanotransferase from alkalophilic Bacillus sp. 1011: effects of replacements on substrate binding and cyclization characteristics (1994), Biochemistry, 33, 9929-9936.
[Rimphanitchayakit 2005] Rimphanitchayakit, V.; Tonozuka, T.; Sakano, Y. Construction of chimeric cyclodextrin glucanotransferases from Bacillus circulans A11 and Paenibacillus macerans IAM1243 and analysis of their product specificity (2005), Carbohydr. Res., 340, 2279-2289.
[Leemhuis 2003] Leemhuis, H.; Kragh, K.M.; Dijkstra, B.W.; Dijkhuizen, L. Engineering cyclodextrin glycosyltransferase into a starch hydrolase with a high exo-specificity (2003), J. Biotechnol., 103, 203-212.
[Lee 2003] Lee, K.W.; Shin, H.D.; Lee, Y.H. Catalytic function and affinity purification of site-directed mutant beta-cyclodextrin glucanotransferase from alkalophilic Bacillus firmus var. alkalophilus (2003), J. Mol. Catal. B, 26, 157-165.
[Kanai 2004] Kanai, R.; Haga, K.; Akiba, T.; Yamane, K.; Harata, K. Role of Phe283 in enzymatic reaction of cyclodextrin glycosyltransferase from alkalophilic Bacillus sp.1011: Substrate binding and arrangement of the catalytic site (2004), Protein Sci., 13, 457-465.
[Leemhuis 2004] Leemhuis, H.; Rozeboom, H.J.; Dijkstra, B.W.; Dijkhuizen, L. Improved thermostability of Bacillus circulans cyclodextrin glycosyltransferase by the introduction of a salt bridge (2004), Proteins, 54, 128-134.
[Nakagawa 2006] Nakagawa, Y.; Takada, M.; Ogawa, K.; Hatada, Y.; Horikoshi, K. Site-directed mutations in alanine 223 and glycine 255 in the acceptor site of gamma-cyclodextrin glucanotransferase from alkalophilic Bacillus clarkii 7364 affect cyclodextrin production (2006), J. Biochem., 140, 329-336.
[Amud 2008] Amud, A.E.; da Silva, G.R.; Tardioli, P.W.; Soares, C.M.; Moraes, F.F.; Zanin, G.M. Methods and supports for immobilization and stabilization of cyclomaltodextrin glucanotransferase from Thermoanaerobacter (2008), Appl. Biochem. Biotechnol., 146, 189-201.
[Kelly 2008a] Kelly, R.M.; Leemhuis, H.; Rozeboom, H.J.; van Oosterwijk, N.; Dijkstra, B.W.; Dijkhuizen, L. Elimination of competing hydrolysis and coupling side reactions of a cyclodextrin glucanotransferase by directed evolution (2008), Biochem. J., 413, 517-525.
[Shim 2007] Shim, J.H.; Seo, N.S.; Roh, S.A.; Kim, J.W.; Cha, H.; Park, K.H. Improved bread-baking process using Saccharomyces cerevisiae displayed with engineered cyclodextrin glucanotransferase (2007), J. Agric. Food Chem., 55, 4735-4740.
[Kelly 2008b] Kelly, R.M.; Leemhuis, H.; Gaetjen, L.; Dijkhuizen, L. Evolution toward small molecule inhibitor resistance affects native enzyme function and stability, generating acarbose-insensitive cyclodextrin glucanotransferase variants (2008), J. Biol. Chem., 283, 10727-10734.
[Son 2008] Son, Y.J.; Rha, C.S.; Park, Y.C.; Shin, S.Y.; Lee, Y.S.; Seo, J.H. Production of cyclodextrins in ultrafiltration membrane reactor containing cyclodextrin glycosyltransferase from Bacillus macerans (2008), J. Microbiol. Biotechnol., 18, 725-729.
[Li 2009a] Li, Z.; Zhang, J.; Wang, M.; Gu, Z.; Du, G.; Li, J.; Wu, J.; Chen, J. Mutations at subsite -3 in cyclodextrin glycosyltransferase from Paenibacillus macerans enhancing alpha-cyclodextrin specificity (2009), Appl. Microbiol. Biotechnol., 83, 483-490.
[Atanasova 2009] Atanasova, N.; Kitayska, T.; Yankov, D.; Safarikova, M.; Tonkova, A. Cyclodextrin glucanotransferase production by cell biocatalysts of alkaliphilic bacilli (2009), Biochem. Eng. J., 46, 278-285.
[Kuo 2009] Kuo, C.C.; Lin, C.A.; Chen, J.Y.; Lin, M.T.; Duan, K.J. Production of cyclodextrin glucanotransferase from an alkalophilic Bacillus sp. by pH-stat fed-batch fermentation (2009), Biotechnol. Lett., 31, 1723-1727.
[Li 2009c] Li, Z.F.; Zhang, J.Y.; Sun, Q.; Wang, M.; Gu, Z.B.; Du, G.C.; Wu, J.; Chen, J. Mutations of lysine 47 in cyclodextrin glycosyltransferase from Paenibacillus macerans enhance beta-cyclodextrin specificity (2009), J. Agric. Food Chem., 57, 8386-8391.
[Kaulpiboon 2010a] Kaulpiboon, J.; Pongsawasdi, P.; Zimmermann, W. Altered product specificity of a cyclodextrin glycosyltransferase by molecular imprinting with cyclomaltododecaose (2010), J. Mol. Recognit., 23, 480-485.
[Zhekova 2009] Zhekova, B.; Dobrev, G.; Stanchev, V.; Pishtiyski, I. Approaches for yield increase of ?-cyclodextrin formed by cyclodextrin glucanotransferase from Bacillus megaterium (2009), World J. Microbiol. Biotechnol., 25, 1043-1049.
[Costa 2012] Costa, H.; Distefano, A.J.; Marino-Buslje, C.; Hidalgo, A.; Berenguer, J.; Biscoglio de Jimenez Bonino, M.; Ferrarotti, S.A. The residue 179 is involved in product specificity of the Bacillus circulans DF 9R cyclodextrin glycosyltransferase (2012), Appl. Microbiol. Biotechnol., 94, 123-130.
[Han 2013a] Han, R.; Liu, L.; Shin, H.D.; Chen, R.R.; Du, G.; Chen, J. Site-saturation engineering of lysine 47 in cyclodextrin glycosyltransferase from Paenibacillus macerans to enhance substrate specificity towards maltodextrin for enzymatic synthesis of 2-O-D-glucopyranosyl-L-ascorbic acid (AA-2G) (2013), Appl. Microbiol. Biotechnol., 97, 5851-5860.
[Goh 2012a] Goh, P.H.; Illias, R.M.; Goh, K.M. Rational mutagenesis of cyclodextrin glucanotransferase at the calcium binding regions for enhancement of thermostability (2012), Int. J. Mol. Sci., 13, 5307-5323.
[Kaulpiboon 2010b] Kaulpiboon, J.; Prasong, W.; Rimphanitchayakit, V.; Murakami, S.; Aoki, K.; Pongsawasdi, P. Expression and characterization of a fusion protein-containing cyclodextrin glycosyltransferase from Paenibacillus sp. A11 (2010), J. Basic Microbiol., 50, 427-435.
[Matte 2012] Matte, C.; Nunes, M.; Benvenutti, E.; Schöffer, J.; Ayub, M.; Hertz, P. Characterization of cyclodextrin glycosyltransferase immobilized on silica microspheres via aminopropyltrimethoxysilane as a "spacer arm" (2012), J. Mol. Catal. B, 78, 51-56.
[Goh 2012b] Goh, P.; Illias, R.; Goh, K. Domain replacement to elucidate the role of B domain in CGTase thermostability and activity (2012), Process Biochem., 47, 2123-2130.
[Yue 2013] Yue, Y.; Liu, S.; Li, H.; Song, B.; Xie, T.; Sun, Y.; Chao, Y.; Qian, S. Crystallization and preliminary X-ray diffraction studies of Tyr167His mutant alpha-cyclodextrin glucanotransferase from Bacillus macerans (2013), Acta Crystallogr. Sect. F, 69, 1186-1189.
[Han 2013b] Han, R.; Liu, L.; Shin, H.; Chen, R.; Li, J.; Du, G.; Chen, J. Systems engineering of tyrosine 195, tyrosine 260, and glutamine 265 in cyclodextrin glycosyltransferase from Paenibacillus macerans to enhance maltodextrin specificity for 2-O-D-glucopyranosyl-L-ascorbic acid synthesis (2013), Appl. Environ. Microbiol., 79, 672-677.
[Wang 2016] Wang, L.; Duan, X.; Wu, J. Enhancing the alpha-cyclodextrin specificity of cyclodextrin glycosyltransferase from Paenibacillus macerans by mutagenesis masking the subsite -7 (2016), Appl. Environ. Microbiol., 82, 2247-2255.
[Li 2016a] Li, Z.; Huang, M.; Gu, Z.; Holler, T.P.; Cheng, L.; Hong, Y.; Li, C. Asp577 mutations enhance the catalytic efficiency of cyclodextrin glycosyltransferase from Bacillus circulans (2016), Int. J. Biol. Macromol., 83, 111-116.
[Li 2013] Li, C.; Ban, X.; Gu, Z.; Li, Z. Calcium ion contribution to thermostability of cyclodextrin glycosyltransferase is closely related to calcium-binding site CaIII (2013), J. Agric. Food Chem., 61, 8836-8841.
[Huang 2014] Huang, M.; Li, C.; Gu, Z.; Cheng, L.; Hong, Y.; Li, Z. Mutations in cyclodextrin glycosyltransferase from Bacillus circulans enhance beta-cyclization activity and beta-cyclodextrin production (2014), J. Agric. Food Chem., 62, 11209-11214.
[Koo 2015] Koo, Y.; Lee, H.; Jeon, H.; Choi, H.; Choung, W.; Shim, J. Development and characterization of cyclodextrin glucanotransferase as a maltoheptaose-producing enzyme using site-directed mutagenesis (2015), Protein Eng. Des. Sel., 28, 531-537.
[Wang 2017] Wang, H.; Zhou, W.; Li, H.; Rie, B.; Piao, C. Improved activity of beta-cyclodextrin glycosyltransferase from Bacillus sp. N-227 via mutagenesis of the conserved residues (2017), 3 Biotech, 7, 149 .
[Han 2020] Han, R.; Ni, J.; Zhou, J.; Dong, J.; Xu, G.; Ni, Y. Engineering of cyclodextrin glycosyltransferase reveals pH-regulated mechanism of enhanced long-chain glycosylated sophoricoside specificity (2020), Appl. Environ. Microbiol., 86, e00004-20 .
[Tao 2020] Tao, X.; Su, L.; Wang, L.; Chen, X.; Wu, J. Improved production of cyclodextrin glycosyltransferase from Bacillus stearothermophilus NO2 in Escherichia coli via directed evolution (2020), Appl. Microbiol. Biotechnol., 104, 173-185 .
[Chen 2018] Chen, S.; Li, Z.; Gu, Z.; Hong, Y.; Cheng, L.; Holler, T.P.; Li, C. Leu600 mutations decrease product inhibition of the beta-cyclodextrin glycosyltransferase from Bacillus circulans STB01 (2018), Int. J. Biol. Macromol., 115, 1194-1201 .
[Li 2016b] Li, Z.; Huang, M.; Gu, Z.; Holler, T.; Cheng, L.; Hong, Y.; Li, C. Asp577 mutations enhance the catalytic efficiency of cyclodextrin glycosyltransferase from Bacillus circulans (2016), Int. J. Biol. Macromol., 83, 111-116 .
[Huang 2016] Huang, M.; Ren, J.; Li, C.; Gu, Z.; Hong, Y.; Cheng, L.; Li, Z. Double mutations enhance beta-cyclization activity of cyclodextrin glycosyltransferase from Bacillus circulans (2016), J. Mol. Catal. B, 133, S100-S105 .
[Sonnendecker 2019b] Sonnendecker, C.; Melzer, S.; Zimmermann, W. Engineered cyclodextrin glucanotransferases from Bacillus sp. G-825-6 produce large-ring cyclodextrins with high specificity (2019), MicrobiologyOpen, 8, e00757 .
[Li 2020] Li, X.; Sun, J.; Wang, W.; Guo, J.; Song, K.; Hao, J. Site-saturation mutagenesis of proline 176 in cyclodextrin glucosyltransferase from Bacillus sp. Y112 effects product specificity and enzymatic properties (2020), Process Biochem., 94, 180-189 .
[Castillo 2018] Castillo, J.; Caminata Landriel, S.; Sanchez Costa, M.; Taboga, O.A.; Berenguer, J.; Hidalgo, A.; Ferrarotti, S.A.; Costa, H. A single mutation in cyclodextrin glycosyltransferase from Paenibacillus barengoltzii changes cyclodextrin and maltooligosaccharides production (2018), Protein Eng. Des. Sel., 31, 399-407 .
[Li 2017b] Li, Y.; Wei, L.; Zhu, Z.; Li, S.; Wang, J.; Xin, Q.; Wang, H.; Lu, F.; Qin, H. Rational design to change product specificities and thermostability of cyclodextrin glycosyltransferase from Paenibacillus sp. (2017), RSC Adv., 7, 13726-13732 .